Model pathway
Cesium Inhibits Plant Growth through Jasmonate Signaling in Arabidopsis thaliana. Eri Adams, et al. Int J Mol Sci. 2013 Mar;14(3):4545-4559. PMC3634425, F6

Model pathway. Cs+ induces the JA pathway and inhibits plant growth. Cs+ also induces HAK5 expression. Whether this expression is due to Cs+-induced K+ deficiency or the direct effect of Cs+ is not yet clear. An antagonistic effect of the JA pathway on HAK5 expression is also suggested.
